The Fluorescent Probe (Tetraphenylethene) Anion Transporter (FP-AT) Family (TC 1.D.166)

Transporter Classification Database family. Class 1: Channels/Pores; subclass 1.D: Non-Ribosomally Synthesized Channels.

The Fluorescent Probe (Tetraphenylethene) Anion Transporter (FP-AT) Family Akhtar et al. 2021 described the development of a hypoxia-responsive proanionophore that triggers controlled transport of anions across membranes. They reported the development of tetraphenylethene (TPE)-based anion transporters. The sulfonium-linked p-nitrobenzyl containing TPE-based proanionophore could be converted into a lipophilic fluorescent Cl- ion carrier in a hypoxic or reductive environment. Stimuli such as nitroreductase (NTR) and glutathione (GSH) mediated regeneration of the TPE-based active Cl- ion transporter which also showed aggregation-induced emission (AIE) properties. Akhtar et al. 2021 hypothesized that such hypoxia- and reductive stimuli-activatable proanionophores have potential to fight channelopathies and cancer.